LPL: innate immunity interactions
Curated in InnateDB. Organism: Homo sapiens.

CEBPD interacts with LPL (physical association; LPL dna). chromatin immunoprecipitation assay, epithelial cell, embryonic kidney cell line, PMID 25889814
STAT3 interacts with LPL (physical association; LPL dna). chromatin immunoprecipitation assay, B cell, multiple myeloma cell line, PMID 25733697